chanoclavine-I aldehyde reductase
EC 1.3.1.100
Class: Oxidoreductases > Acting on the CH-CH group of donors > With NAD+ or NADP+ as acceptor
Systematic name: chanoclavine-I aldehyde:NAD+ oxidoreductase
Also called: FgaOx3; easA (gene name)

Reaction
* dihydrochanoclavine-I aldehyde + NADP+ = chanoclavine-I aldehyde + NADPH + H+

Reactions in KEGG
* Dihydrochanoclavine-I aldehyde + NADP+ <=> Chanoclavine-I aldehyde + NADPH + H+ (R12090)

Substrates
* dihydrochanoclavine-I aldehyde; NADP+

Products
* chanoclavine-I aldehyde; NADPH; H+

Pathways
* Indole alkaloid biosynthesis (map00901)
* Metabolic pathways (map01100)
* Biosynthesis of secondary metabolites (map01110)

Comment
* Contains FMN. The enzyme participates in the biosynthesis of fumigaclavine C, an ergot alkaloid produced by some fungi of the Trichocomaceae family. The enzyme catalyses the reduction of chanoclavine-I aldehyde to dihydrochanoclavine-I aldehyde. This hydrolyses spontaneously to form 6,8-dimethyl-6,7-didehydroergoline, which is converted to festuclavine by EC 1.5.1.44, festuclavine dehydrogenase.

Orthologs
* chanoclavine-I aldehyde reductase (FGAOX3, K19182)

History
* EC 1.3.1.100 created 2013

References
* Coyle CM et al. An old yellow enzyme gene controls the branch point between Aspergillus fumigatus and Claviceps purpurea ergot alkaloid pathways. Appl Environ Microbiol 76:3898-903 (2010) PMID:20435769
* Cheng JZ et al. A role for Old Yellow Enzyme in ergot alkaloid biosynthesis. J Am Chem Soc 132:1776-7 (2010) PMID:20102147
* Wallwey C et al. Ergot alkaloid biosynthesis in Aspergillus fumigatus: Conversion of chanoclavine-I aldehyde to festuclavine by the festuclavine synthase FgaFS in the presence of the old yellow enzyme FgaOx3. Org Biomol Chem 8:3500-8 (2010) PMID:20526482
* Xie X et al. Formyl migration product of chanoclavine-I aldehyde in the presence of the old yellow enzyme FgaOx3 from Aspergillus fumigatus: a NMR structure elucidation. Magn Reson Chem 49:678-81 (2011) PMID:21898587
